NAD(+) biosynthesis in Nitratiruptor sp. (strain SB155-2)

Class: Cofactor biosynthesis

Sub-pathway: deamido-NAD(+) from nicotinate D-ribonucleotide
Step 1 of 1: Probable nicotinate-nucleotide adenylyltransferase, gene nadD (NIS_1493), UniProt A6Q541, EC 2.7.7.18
  nicotinate beta-D-ribonucleotide + ATP + H(+) = deamido-NAD(+) + diphosphate [RHEA:22860]
  Function: Catalyzes the reversible adenylation of nicotinate mononucleotide (NaMN) to nicotinic acid adenine dinucleotide (NaAD).
  Evidence for the pathway: by sequence model
